A KEGG ortholog group

This ortholog is sRNA antisense regulator of IbsB protein.
KEGG ortholog K18865
Symbol: sibB

## Genes in model organisms
- Escherichia coli K-12 MG1655: sibB
